# ATP:sedoheptulose 7-phosphate 1-phosphotransferase
KEGG reaction R01843

Equation:
ATP + Sedoheptulose 7-phosphate <=> ADP + Sedoheptulose 1,7-bisphosphate

Compounds:
- ATP (C00002, C10H16N5O13P3)
- ADP (C00008, C10H15N5O10P2)
- Sedoheptulose 1,7-bisphosphate (C00447, C7H16O13P2)
- Sedoheptulose 7-phosphate (C05382, C7H15O10P)

Substrate-product pairs:
- ATP / ADP (RC00002)
- Sedoheptulose 1,7-bisphosphate / Sedoheptulose 7-phosphate (RC00017)

Enzymes:
- 6-phosphofructokinase (EC 2.7.1.11)

Cross-references:
- RHEA: 31446
